# small nucleolar RNA SNOR145
KEGG ortholog K28296
Symbol: SNOR145

Genes in model organisms
Arabidopsis thaliana (thale cress): AT2G09695
